# SMRT core complex

Organism: Homo sapiens
Source: CORUM
Cell line: HeLa nuclear extracts
Purification: anti bait coimmunoprecipitation; molecular sieving; ion exchange chromatography
Reference: PMID 10944117

HDAC3 did not interact directly with TBL1. However, addition of SMRT to the mixture of HDAC3 and TBL1 allowed formation of a stable TBL1-SMRT-HDAC3 complex in vitro, suggesting that SMRT mediates the association of TBL1 and HDAC3 in a single complex in vivo. (PMID: 10809664) Another subunit of the complex was found in the analysis, which has not been further characterized: SMRT-p37.

Subunits (3):
- HDAC3 (histone deacetylase 3): Histone deacetylase 3
- NCOR2 (nuclear receptor corepressor 2): Nuclear receptor corepressor 2
- TBL1X (transducin beta like 1 X-linked): F-box-like/WD repeat-containing protein TBL1X

Functions: nucleus; DNA topological change; protein deacetylation; hormone-mediated signaling pathway; negative regulation of DNA-templated transcription; chromosome organization
